A KEGG ortholog group

[Reactions catalysed]
3-(4-Hydroxyphenyl)pyruvate + Dimethylallyl diphosphate <=> 3-Dimethylallyl-4-hydroxyphenylpyruvate + Diphosphate (R06757)

[Pathways]
Novobiocin biosynthesis (map00401)
Biosynthesis of secondary metabolites (map01110)

[Functional classification]
KEGG Orthology (KO) > Brite Hierarchies > Protein families: metabolism > Prenyltransferases
Enzymes > 2. Transferases > 2.5  Transferring alkyl or aryl groups, other than methyl groups > 2.5.1  Transferring alkyl or aryl groups, other than methyl groups (only sub-subclass identified to date) > 2.5.1.111  this ortholog
Prenyltransferases > Compound prenylation > ABBA prenyltransferase

Name of this ortholog: 4-hydroxyphenylpyruvate 3-dimethylallyltransferase
KEGG ortholog K12707
Symbol: novQ, cloQ
EC: 2.5.1.111

[References]
Pojer F et al. CloR, a bifunctional non-heme iron oxygenase involved in clorobiocin biosynthesis. J Biol Chem 278:30661-8 (2003) doi:10.1074/jbc.M303190200
